P61-E7 compound
organism not stated, Comparative Toxicogenomics Database, MeSH C570200

Interactions in context:
- P61-E7 compound results in decreased activity of and affects the localization of RHOA protein (PMID 22028818)

Effects on cell and tissue processes:
- RHOA protein affects the reaction [P61-E7 compound results in decreased actin cytoskeleton organization], in Pancreas, Cell Line, Tumor (PMID 22028818)
- RHOA protein affects the reaction [P61-E7 compound results in decreased cell population proliferation], in Pancreas, Cell Line, Tumor (PMID 22028818)
- RHOA protein affects the reaction [P61-E7 compound affects regulation of focal adhesion assembly], in Pancreas, Cell Line, Tumor (PMID 22028818)
